# UDP-glucose:crocetin 8-O-D-glucosyltransferase
KEGG reaction R09757

Equation
UDP-glucose + Crocetin <=> UDP + beta-D-Glucosyl crocetin

Compounds
- UDP (C00015, C9H14N2O12P2)
- UDP-glucose (C00029, C15H24N2O17P2)
- Crocetin (C08588, C20H24O4)
- beta-D-Glucosyl crocetin (C19867, C26H34O9)

Substrate-product pairs
- UDP / UDP-glucose (RC00005)
- Crocetin / beta-D-Glucosyl crocetin (RC00523)

Pathways
- Biosynthesis of various plant secondary metabolites (map00999)
- Metabolic pathways (map01100)
- Biosynthesis of secondary metabolites (map01110)

Modules
- Crocin biosynthesis, crocetin => crocin (M00900)

Enzymes
- crocetin glucosyltransferase (EC 2.4.1.271)

Orthologs
- crocetin glucosyltransferase (UGT75L6, UGTCs2, K21371)

Cross-references
- RHEA: 31466
